Molecular Evolution of the Yap/Yorkie Proto-Oncogene and Elucidation of Its Core Transcriptional Program
Molecular Evolution of the Yap/Yorkie Proto-Oncogene and Elucidation of Its Core Transcriptional Program. Aissam Ikmi, et al. Mol Biol Evol. 2014 Jun;31(6):1375-1390. PMC4032125, F7

Novel downstream target genes of Yki in Drosophila. Schematic representation of the Fat-Hippo pathway in Drosophila. In response to dachsous (Ds) binding, fat (Ft) protocadherin activates the Hippo pathway, potentially through expanded and warts (dashed line). The Expanded-Merlin-Kibra complex (Ex-Mer-Kbr) also activates the kinase cascade leading from the Hippo/Warts (Hpo/Wts) kinases and their scaffolding proteins Salvador (Sav) and Mod as tumor suppressor (Mats) to Yki and its transcriptional cofactors (TF). Listed below are examples of putative target genes that met the dual criteria of Yki/Sd chromatin association and were upregulated in common following YkiS168A, TaYapS81A, and MbYap+TBD overexpression. Yap ortholog-induced genes were divided into three classes: known target genes, novel target genes (green), and candidate negative feedback loop components (red).

Text mining of the figure suggests these Homo sapiens genes: TF, WG, E2F1, WNT6, NPLP1
